Pathway figure: Illustration of conjugation and PDT mechanism.Notes: (A) Synthesis of FA-PLGA-VP conjugates
Paper: X-ray radiation-induced and targeted photodynamic therapy with folic acid-conjugated biodegradable nanoconstructs. Sandhya Clement, et al. Int J Nanomedicine. 2018;13:3553-3570. PMC6016269, S1
Automatic matches of the figure's words to Homo sapiens gene names (unchecked): NPS

Caption: Illustration of conjugation and PDT mechanism.Notes: (A) Synthesis of FA-PLGA-VP conjugates. (B) FA-PLGA-VP targeting and interacting with cancer cells following X-ray radiation exposure. (i) Specific binding to FRs overexpressed in cancer cells and cellular internalization. (ii) Cellular uptake of the conjugates via the FR-mediated endocytosis pathway. (iii) Endosomal escape and accumulation around the mitochondria of NPs as well as 1O2-induced cell killing with X-ray-triggered PDT.Abbreviations: FA, folic acid; FR, folate receptor; NPs, nanoparticles; PDT, photodynamic therapy; PLGA, poly(D,L-lactide-co-glycolic acid); VP, verteporfin.
